# Liothyronine
Organism: Mus musculus

Receptors in cell-cell communication lists:
Slc16a2 (Monocarboxylate transporter 8): listed by MEBOCOST; metabolite transporter
Thra (Thyroid hormone receptor alpha): listed by MEBOCOST; metabolite nuclear receptor
Thrb (Thyroid hormone receptor beta): listed by MEBOCOST; metabolite nuclear receptor